Organism: Mus musculus
Source: UbiBrowser, known E3 ligase substrates

Substrates (1):
- Prkaa2 (protein kinase, AMP-activated, alpha 2 catalytic subunit): PMID 31292296

E3 family: Other
E3 ubiquitin ligase: Ube2o (ubiquitin-conjugating enzyme E2O)
